# Sterol 24-C-methyltransferase (ERG6, UniProt P25087)

Organism: Saccharomyces cerevisiae S288C
EC: 2.1.1.41

## Reactions catalysed
Zymosterol + S-Adenosylmethionine => fecosterol + S-Adenosylhomocysteine + Hydrogen Ion

## Function
Catalyzes the methyl transfer from S-adenosyl-methionine to the C-24 of zymosterol to form fecosterol.